A biochemical reaction

Equation
UDP-N-acetyl-alpha-D-glucosamine + Archaeal dolichyl phosphate <=> UDP + Archaeal dolichyl N-acetyl-alpha-D-glucosaminyl phosphate

Compounds
UDP (C00015, C9H14N2O12P2)
UDP-N-acetyl-alpha-D-glucosamine (C00043, C17H27N3O17P2)
Archaeal dolichyl N-acetyl-alpha-D-glucosaminyl phosphate (C04678, C28H52NO9P(C5H8)n)
Archaeal dolichyl phosphate (C21212, C20H39O4P(C5H8)n)

The reaction described above: UDP-N-acetyl-D-glucosamine:dolichyl-phosphate alpha-N-acetyl-D-glucosaminyltransferase
KEGG reaction R01008

Enzymes
UDP-N-acetylglucosamine---dolichyl-phosphate N-acetylglucosaminyltransferase (EC 2.4.1.153)

Cross-references
RHEA: 14696
